Organism: Burkholderia ambifaria (strain MC40-6)

Sub-pathway: NAD(+) from deamido-NAD(+) (ammonia route)
Step 1 of 1: NH(3)-dependent NAD(+) synthetase, gene nadE (BamMC406_5167), UniProt B1Z0R0, EC 6.3.1.5
  deamido-NAD(+) + NH4(+) + ATP = AMP + diphosphate + NAD(+) + H(+) [RHEA:21188]
  Evidence for the pathway: by sequence model

Sub-pathway: nicotinate D-ribonucleotide from nicotinate
Step 1 of 1: Nicotinate phosphoribosyltransferase, gene pncB (BamMC406_0980), UniProt B1YVJ0, EC 6.3.4.21
  5-phospho-alpha-D-ribose 1-diphosphate + nicotinate + ATP + H2O = nicotinate beta-D-ribonucleotide + ADP + phosphate + diphosphate [RHEA:36163]
  Evidence for the pathway: by sequence model

Sub-pathway: quinolinate from iminoaspartate
Step 1 of 1: Quinolinate synthase, gene nadA (BamMC406_2424), UniProt B1YV98, EC 2.5.1.72
  iminosuccinate + dihydroxyacetone phosphate => quinolinate + phosphate + 2 H2O + H(+) [RHEA:25888]
  Cofactors: [4Fe-4S] cluster
  Location: Cytoplasm
  Function: Catalyzes the condensation of iminoaspartate with dihydroxyacetone phosphate to form quinolinate.
  Evidence for the pathway: by sequence model

Pathway: NAD(+) biosynthesis (cofactor biosynthesis) in Burkholderia ambifaria (strain MC40-6).
